Text mining of the figure suggests these Homo sapiens genes: CCNA1, CCNB2, CCNE1, ATRIP, PCNA
Text mining of the figure suggests these Mus musculus genes: Ccna1, Ccnb2, Ccne1, Atrip, Pcna

Caption: Effect of pharmacological and transcriptional inhibition of lysine-specific demethylase 1 (LSD1) on induction of the cell cycle and DNA damage response (DDR) pathway in microvascular endothelial cells (HMEC-1).
Paper: Silencing Lysine-Specific Histone Demethylase 1 (LSD1) Causes Increased HP1-Positive Chromatin, Stimulation of DNA Repair Processes, and Dysregulation of Proliferation by Chk1 Phosphorylation in Human Endothelial Cells. Martyna Wojtala, et al. Cells. 2019 Oct;8(10):1212. PMC6829479, S1
Pathway figure: Effect of pharmacological and transcriptional inhibition of lysine-specific demethylase 1 (LSD1) on induction of the cell cycle and DNA damage response (DDR) pathway in microvascular endothelial cells (HMEC-1)
